Variant: GAL mutation
KEGG variant 51083v1, Homo sapiens
Type: Loss of function
Gene: GAL  galanin peptides preproprotein

[Variations]
* mutations; OmimVar: 137035

[Networks]
* Hormone/cytokine signaling (nt06325)

[Diseases]
* Familial epilepsy temporal lobe (ETL) (H00809)

[References]
* Guipponi M et al. Galanin pathogenic mutations in temporal lobe epilepsy. Hum Mol Genet 24:3082-91 (2015) doi:10.1093/hmg/ddv060
